Simplified scheme of the organization of cortico-basal ganglia networks (cortical, striatal, pallidal and thalamic areas) showing the direct and indirect pathways in normal brains
Risk-taking and pathological gambling behavior in Huntington’s disease. Carla Kalkhoven, et al. Front Behav Neurosci. 2014;8:103. PMC3980094, F1

(A) Simplified scheme of the organization of cortico-basal ganglia networks (cortical, striatal, pallidal and thalamic areas) showing the direct and indirect pathways in normal brains. (B) Specific degeneration of the indirect pathway (X) in HD leads to a decrease in inhibitory control over cortical functions. GPe: external globus pallidus; GPi: internal globus pallidus; STN: subthalamic nucleus. Red: inhibitory (GABA) pathways, Blue: excitatory (glutamate) pathways.

Possible Homo sapiens genes, matched automatically to the figure's text: EEF1A2, GYPE, GPI
